Pathway figure: STAT1 cycle: signaling pathway and recycling
Paper: Inborn errors of human STAT1: allelic heterogeneity governs the diversity of immunological and infectious phenotypes. Stephanie Boisson-Dupuis, et al. Curr Opin Immunol. ;24(4):364-378. PMC3477860, F1
Candidate Homo sapiens genes, from OCR of the figure and alias matching: STAT1, STAT5A, STAT6, STAT3, STAT5B, STAT4, STAT2, JAK2, JAK1

Caption: The STAT1 cycle: signaling pathway and recycling. Schematic diagram of STAT1 activation and de-activation following IFN-γ stimulation. Following the binding of the cytokine to its receptor, a series of tyrosine phosphorylation events (red circles) occur: first the JAKs autophosphorylate and transphosphorylate each other; they then phosphorylate the intracellular part of the receptor, creating a docking site for STAT1. Recruited STAT1 are also phosphorylated by the JAKs, leading to their removal from the receptor, dimerization and translocation to the nucleus to modulate target gene expression. STAT1 dephosphorylation occurs in the nucleus and STATs are then exported back to the cytoplasm.
